RAF1: pathway-derived functional interactions
Reactome functional interaction network. Organism: Homo sapiens.

- RAF1 acts on [activation, catalysis, inhibition, same complex, same reaction, shared input] KSR1, YWHAB.
- RAF1 acts on [activation, same complex, same reaction, shared input] SFN, YWHAE.
- RAF1 acts on [activation] RB1.
- RAF1 acts on [catalysis] MAP2K4, RPS27A, SCNN1A, SCNN1B, SCNN1D, SCNN1G, UBA52, UBB, UBC.
- RAF1 acts on and is acted on by [activation, catalysis, same complex, same reaction, shared input] BRAF, HRAS.
- RAF1 acts on and is acted on by [activation, catalysis, same complex, shared input] KRAS, NRAS.
- RAF1 acts on and is acted on by [activation, same complex, same reaction, shared input] YWHAH, YWHAZ.
- RAF1 acts on and is acted on by [catalysis, shared input] ARAF.
- RAF1 acts on and is inhibited (-) by [activation, inhibition, same complex, same reaction, shared input] YWHAG, YWHAQ.
- RAF1 inhibits (-) [inhibition] AGK, AKAP9, FAM131B, KIAA1549, PAPSS1, SND1, TRIM24.
- RAF1 is acted on by [activation, catalysis, inhibition, same complex, same reaction, shared input] MAP2K1.
- RAF1 is acted on by [activation, catalysis, inhibition, same complex, shared input] MAP2K2, MAPK1, MAPK3.
- RAF1 is acted on by [activation, catalysis] PAK1, PAK2, PPP2CA, PPP2R2A, PPP2R2B, PPP5C, PRKCA, RRAS.
- RAF1 is acted on by [activation, predicted] PDGFRA.
- RAF1 is acted on by [activation] IGF-I, MAP3K11, PAK4, PIN1, PPP2R1A, PRKCB, PRKCD, PRKCZ, WNK1, WNK2, WNK3, WNK4.
- RAF1 is acted on by [catalysis] ARRB2, FYN, LYN, MRAS, PAK3, PPP1CB, PPP1CC, PPP2CB, PPP2R5A, PPP2R5B, PPP2R5D, PPP2R5E, PRKCE, PRKCG, PRKCI, PRKCQ, SHOC2.
- RAF1 is acted on by [expression control] SRF, YY1.
- RAF1 is functionally linked, without direction, to [activation, inhibition, same complex, shared input] AKT1.
- RAF1 is functionally linked, without direction, to [catalysis, inhibition, same complex, shared input] MARK3.
- RAF1 is functionally linked, without direction, to [predicted, shared input] CDK4.
- RAF1 is functionally linked, without direction, to [same complex, same reaction, shared input] JAK1, PEBP1.
- RAF1 is functionally linked, without direction, to [same complex, same reaction] CCL11, EDN1.
- RAF1 is functionally linked, without direction, to [same complex, shared input] CCL4, F2, FLJ00404, IFNG, IFNGR1, IFNGR2, JAK2, LAMTOR2, LAMTOR3, PAQR3, RAP1A, RAP1B, SRC, WDR83.
- RAF1 is functionally linked, without direction, to [same complex] NEDD4L, SGK1, SGK2, SGK3, TSC22D3, WWP1.
- RAF1 is functionally linked, without direction, to [same reaction] GAB2, GRB2, IL2, IL2RA, IL2RB, IL2RG, JAK3, LCK, PIK3CA, PIK3R1, PTPN11, SHC1, SOS1.
- RAF1 is inhibited by (-) [inhibition] AKT2, AKT3, BRAP, DOK1, FCER1A, FCER1G, FCGR2B, INPP5D, MS4A2, RASA1.